MNXR202588: reaction in the MetaNetX namespace

Reaction: H(+) + NH4(+) + pentanal + NADPH = NADP(+) + pentylamine + H2O
Mass and charge balanced.
Compounds:
- H(+) (MNXM1; mnx:PROTON), H, charge 1, SMILES [H+]
- NH4(+) (MNXM729302; chebi:28938), H4N, charge 1, SMILES [H][N+]([H])([H])[H]
- pentanal (MNXM730613; chebi:84069), C5H10O, charge 0, SMILES CCCCC=O
- NADPH (MNXM738702; chebi:57783), C21H26N7O17P3, charge -4, SMILES NC(=O)C1=CN([C@@H]2O[C@H](COP(=O)([O-])OP(=O)([O-])OC[C@H]3O[C@@H](N4C=NC5=C4N=CN=C5N)[C@H](OP(=O)([O-])[O-])[C@@H]3O)[C@@H](O)[C@H]2O)C=CC1
- NADP(+) (MNXM5; chebi:58349), C21H25N7O17P3, charge -3, SMILES NC(=O)C1=CC=C[N+]([C@@H]2O[C@H](COP(=O)([O-])OP(=O)([O-])OC[C@H]3O[C@@H](N4C=NC5=C4N=CN=C5N)[C@H](OP(=O)([O-])[O-])[C@@H]3O)[C@@H](O)[C@H]2O)=C1
- pentylamine (MNXM63639; chebi:195516), C5H14N, charge 1, SMILES CCCCC[NH3+]
- H2O (WATER; mnx:WATER), H2O, charge 0, SMILES [H]O[H]

The same reaction in each source database:
- Rhea 77067: pentylamine + NADP(+) + H2O = pentanal + NH4(+) + NADPH + H(+)
